Category: Core matrisome
Organism: Homo sapiens
Source: Matrisome, mainclass

Members (791):
1. A2A2Y8, A2A352, A2AAS7, A6NCT7, A6NNA4, A6PVD9, A6PWM2, A8MVC2, A8MWQ5, A8MXH5, A8MZG1, ABI3BP, ACAN, ADIPOQ, AEBP1, AGRN, AMBN, AMELX, AMELY, ANOS1, ASPN, B0QYK2, B0QYK3, B0QYK4, B0QYK5, B0QYT2, B1AHL2, B1AHM5, B1AHM6, B1AHM7, B1AHM8, B1AHM9, B1AHN3, B1AKJ3, B3KW70, B3KWK7, B4DG04, B4DHS6, B4DJL6, B4DKF0, B4DNS5, B4DQH6, B4DS56, B4DSV9, B4DVT3, B4DY31, B4DZ39, B5MD45, B5MDP7, B7Z3M0
2. B7Z7Q7, B7Z8V9, B7ZBI4, B7ZBI5, B8ZZC1, BCAN, BGLAP, BGN, BMPER, BSPH1, C9IZ84, C9J296, C9J370, C9J4H7, C9J4I9, C9J4J8, C9J6F5, C9J6H2, C9J7W4, C9J8S9, C9JBL3, C9JC84, C9JD84, C9JDW2, C9JER0, C9JEU5, C9JH44, C9JJR8, C9JKG1, C9JLQ8, C9JMJ0, C9JMN2, C9JMX4, C9JMY1, C9JNG9, C9JPQ9, C9JPZ9, C9JQS6, C9JQX7, C9JTN9, C9JU00, C9JUM4, C9JW52, C9JXF9, C9JXX4, C9JYX9, CCN1, CCN2, CCN3, CCN4
3. CCN5, CCN6, CDCP2, CHAD, CHADL, CILP, CILP2, COCH, COL10A1, COL11A1, COL11A2, COL12A1, COL13A1, COL14A1, COL15A1, COL16A1, COL17A1, COL18A1, COL19A1, COL1A1, COL1A2, COL20A1, COL21A1, COL22A1, COL23A1, COL24A1, COL25A1, COL26A1, COL27A1, COL28A1, COL2A1, COL3A1, COL4A1, COL4A2, COL4A3, COL4A4, COL4A5, COL4A6, COL5A1, COL5A2, COL5A3, COL6A1, COL6A2, COL6A3, COL6A5, COL6A6, COL7A1, COL8A1, COL8A2, COL9A1
4. COL9A2, COL9A3, COLQ, COMP, CRELD1, CRELD2, CRIM1, CRISPLD1, CRISPLD2, CTHRC1, D3YTG3, D6R8Y2, D6R972, D6RA29, D6RA41, D6RAC8, D6RAK7, D6RAM7, D6RB12, D6RB21, D6RBS1, D6RBX4, D6RBX9, D6RBY3, D6RC59, D6RE63, D6REL8, D6REX2, D6RF18, D6RFI7, D6RFW6, D6RFY9, D6RG04, D6RG24, D6RGG3, D6RGZ6, D6RH31, D6RIH5, D6RJD2, D6RJI3, DCN, DMBT1, DMP1, DPT, DSPP, E5RFD7, E5RFQ2, E5RG88, E5RG96, E5RGU9
5. E5RH25, E5RH26, E5RHF3, E5RHQ6, E5RIV5, E5RJ59, E5RJA5, E5RJM4, E5RJS4, E5RK62, E5RK79, E5RK99, E7EMP8, E7EN51, E7EN65, E7ENL6, E7ENM0, E7ENM6, E7ENT7, E7ENW7, E7ENY3, E7EP82, E7EPA6, E7EPG1, E7EQ24, E7EQH8, E7ES19, E7ES50, E7ESN1, E7ETP7, E7EU82, E7EV71, E7EVH4, E7EVQ5, E7EWS8, E7EX21, E9PC64, E9PC84, E9PCS6, E9PCX4, E9PF17, E9PF42, E9PFI9, E9PGX4, E9PHW4, E9PI47, E9PKA3, E9PKW1, E9PLG7, E9PLR3
6. E9PMB3, E9PN12, E9PNB8, E9PNK8, E9PNV9, E9PNX8, E9PP07, E9PP49, E9PPR9, E9PPT7, E9PQ62, E9PRB5, E9PRF2, E9PRQ8, E9PRU1, E9PSC1, ECM1, ECM2, EDIL3, EFEMP1, EFEMP2, EGFLAM, ELN, ELSPBP1, EMID1, EMILIN1, EMILIN2, EMILIN3, EPYC, ESM1, EYS, F5GY03, F5GYX4, F5H0U4, F5H1C0, F5H1Y9, F5H2W4, F5H331, F5H3Q5, F5H413, F5H4E2, F5H4Y3, F5H4Z8, F5H520, F5H5D6, F5H6I3, F5H7V9, F5H7Z2, F6U495, F8VNV6
7. F8VNW0, F8VRQ0, F8VSI3, F8VSI4, F8VU58, F8VUF6, F8VVA5, F8VVB6, F8VWU0, F8VX58, F8VXR5, F8VXZ8, F8VYK9, F8VZ72, F8W0I7, F8W1A2, F8W1I8, F8W6P4, F8W737, F8WAA0, F8WBX4, F8WBY3, F8WC24, F8WD48, F8WD56, F8WDD3, F8WDM8, F8WDX7, FBLN1, FBLN2, FBLN5, FBLN7, FBN1, FBN2, FBN3, FGA, FGB, FGG, FGL1, FGL2, FMOD, FN1, FNDC1, FNDC7, FNDC8, FRAS1, G3V0G6, G3V0J1, G3V2P8, G3V329
8. G3V3X5, G3V3Y2, G3V4C4, G3V4U0, G3V511, G3V5G6, G3V5P6, G3V5V4, G3V5X3, G3XA98, G3XAI2, G3XAP6, G5E950, GAS6, GLDN, H0Y351, H0Y393, H0Y3J4, H0Y3M4, H0Y3Q4, H0Y3X1, H0Y409, H0Y420, H0Y485, H0Y4C9, H0Y4I5, H0Y4K8, H0Y4P7, H0Y5A9, H0Y5I1, H0Y5K2, H0Y5N9, H0Y668, H0Y6W4, H0Y7Z1, H0Y897, H0Y8L3, H0Y8M1, H0Y8M8, H0Y8V2, H0Y935, H0Y940, H0Y968, H0Y991, H0Y998, H0Y9A6, H0Y9C9, H0Y9D7, H0Y9H0, H0Y9R8
9. H0Y9T2, H0Y9Z6, H0YA03, H0YA19, H0YA33, H0YA60, H0YA65, H0YAB8, H0YAE1, H0YAH8, H0YAK9, H0YAP4, H0YAP9, H0YAQ5, H0YAV0, H0YAX7, H0YBB2, H0YBD5, H0YBF2, H0YBJ4, H0YBM3, H0YBN2, H0YBU5, H0YBV5, H0YC99, H0YCB5, H0YCG4, H0YCP4, H0YCR9, H0YCW7, H0YCZ7, H0YD40, H0YDH6, H0YDN0, H0YDS6, H0YE75, H0YEA0, H0YED8, H0YEL2, H0YEM4, H0YET5, H0YEU0, H0YF18, H0YF54, H0YF57, H0YG03, H0YG11, H0YGS3, H0YGZ3, H0YGZ6
10. H0YHY5, H0YI34, H0YI87, H0YIH3, H0YIS1, H0YIT4, H0YJ20, H0YJA1, H0YJJ0, H0YJV3, H0YJW4, H0YK70, H0YKB5, H0YKS8, H0YM22, H0YMM2, H0YN80, H0YND0, H3BMK7, H3BN95, H3BNR6, H3BP17, H3BRY4, H3BRY6, H3BS62, H3BSX8, H3BSZ9, H3BT02, H3BT26, H3BTG8, H3BTH8, H3BTI0, H3BTP0, H3BTX3, H3BUS3, H3BV25, H7BXL0, H7BXL8, H7BXM4, H7BXV5, H7BY04, H7BY82, H7BY97, H7BYA5, H7BYT9, H7BYY9, H7BZ65, H7BZ76, H7BZB6, H7BZF4
11. H7BZL8, H7BZU0, H7C0D4, H7C0I7, H7C0M5, H7C0W8, H7C1A3, H7C1H0, H7C1J5, H7C1M6, H7C1R9, H7C1W1, H7C1Z0, H7C2B0, H7C2H6, H7C2H7, H7C2L3, H7C2T6, H7C300, H7C381, H7C391, H7C3D7, H7C3F0, H7C3K0, H7C3P2, H7C3W2, H7C435, H7C457, H7C458, H7C4B5, H7C4D5, H7C4H3, H7C4L5, H7C4M2, H7C4N5, H7C4S3, H7C4T1, H7C4X4, H7C520, H7C524, H7C556, H7C587, H7C5D5, H7C5J6, H7C5S3, H9KVB3, HAPLN1, HAPLN2, HAPLN3, HAPLN4
12. HMCN1, HMCN2, HSPG2, I3L3H7, I3L4K4, IBSP, IGFALS, IGFBP1, IGFBP2, IGFBP3, IGFBP4, IGFBP5, IGFBP6, IGFBP7, IGFBPL1, IGSF10, IMPG1, IMPG2, INTS14, INTS6L, J3KNC5, J3KNQ2, J3KP74, J3KQ66, J3KQJ9, J3QKP2, J3QLP3, J3QRR0, J3QSU6, J3QT75, J3QT83, K4DIA6, K7EIP4, K7EJ07, K7EKF8, K7EMU9, K7EMV0, K7ENQ0, K7EPI2, K7EPJ4, K7EPP3, K7EPR1, K7EQ42, K7ER84, K7ERE6, K7ERM0, K7ES70, K7ESB1, KCP, KERA
13. LAMA1, LAMA2, LAMA3, LAMA4, LAMA5, LAMB1, LAMB2, LAMB3, LAMB4, LAMC1, LAMC2, LAMC3, LGI1, LGI2, LGI3, LGI4, LRG1, LTBP1, LTBP2, LTBP3, LTBP4, LUM, M0QXL8, M0QXV3, M0QXZ9, M0QYE9, M0QZH6, M0QZX0, M0R006, M0R154, M0R179, M0R2Q5, M0R331, M0R351, MATN1, MATN2, MATN3, MATN4, MEPE, MFAP1, MFAP2, MFAP3, MFAP4, MFAP5, MFGE8, MGP, MMRN1, MMRN2, MXRA5, NCAN
14. NDNF, NELL1, NELL2, NID1, NID2, NPNT, NTN1, NTN3, NTN4, NTN5, NTNG1, NTNG2, NYX, O95958, OGN, OIT3, OMD, OPTC, OTOG, OTOL1, PAPLN, PCOLCE, PCOLCE2, PODN, PODNL1, POMZP3, POSTN, PRELP, PRG2, PRG3, PRG4, PXDN, PXDNL, Q05CQ6, Q2HIZ1, Q3LGB0, Q3T1A9, Q4G0W3, Q4VXW1, Q4VXY6, Q4W5S3, Q580Q6, Q5JPC9, Q5JSC4, Q5JVU1, Q5QPC7, Q5QPC8, Q5RI53, Q5T0V0, Q5T0V2
15. Q5T0V4, Q5T1U7, Q5T2G3, Q5T3I6, Q5T3I7, Q5T3I8, Q5T3J1, Q5T466, Q5T471, Q5T9F3, Q5T9F4, Q5TBF2, Q5TBF5, Q5TCP6, Q5THA1, Q6LET9, Q6PID9, Q86W61, Q8IY13, R4GMY6, R4GNC7, RELN, RSPO1, RSPO2, RSPO3, RSPO4, S4R3C6, S4R408, SBSPON, SLIT1, SLIT2, SLIT3, SMOC1, SMOC2, SNED1, SPARC, SPARCL1, SPOCK1, SPOCK2, SPOCK3, SPON1, SPON2, SPP1, SRGN, SRPX, SRPX2, SSPOP, SVEP1, TECTA, TECTB
16. TGFBI, THBS1, THBS2, THBS3, THBS4, THSD4, TINAG, TINAGL1, TNC, TNFAIP6, TNN, TNR, TNXB, TSKU, TSPEAR, V9GXZ8, V9GY37, V9GY43, V9GY88, V9GYS9, VCAN, VIT, VTN, VWA1, VWA2, VWA3A, VWA3B, VWA5A, VWA5B1, VWA5B2, VWA7, VWCE, VWDE, VWF, X1WI29, X6R3P0, ZP1, ZP2, ZP3, ZP4, ZPLD1